# The Post-GPI Attachment Protein (P-GAP2) Family (TC 9.B.131)

Transporter Classification Database family. Class 9: Incompletely Characterized Transport Systems; subclass 9.B: Putative transport proteins. 9 transport systems.

9.B.131.1.1  Protein CWH43 (Calcofluor white hypersensitive protein). Possibly 21 TMSs in a 7x3 arrangement.
  Example: FungiCWH43 of Saccharomyces cerevisiae
  Protein: CWH43 (P25618) - Protein CWH43 - Saccharomyces cerevisiae (strain ATCC 204508 / S288c) (Baker's yeast) - 19 TMS - Cell membrane / Multi-pass membrane protein
  PMIDs: 1574125, 11427965, 16847258, 17761529, 17714445, 18407956
  Pfam: PF03372, PF10277

9.B.131.1.2  The Post-GPI attachment protein factor 2, P-GAP2. (7 putative TMSs)
  Example: P-GAP2 of Homo sapiens [Animals]
  Protein: PGAP2 (Q9UHJ9) - Acyltransferase PGAP2 - Homo sapiens (Human) - 7 TMS - Golgi apparatus membrane / Multi-pass membrane protein

9.B.131.1.3  Post-PGI attachment protein, factor 2
  Example: P-GAP, factor 2 of Caenorhabditis elegans [Animals]
  Protein: pgap-2 (Q22141) - Post-GPI attachment to proteins factor 2 - Caenorhabditis elegans - 6 TMS - Golgi apparatus membrane / Multi-pass membrane protein

9.B.131.1.4  Uncharacterized protein of 683 aas and 13 TMSs.
  Example: UP of Candidatus Heimdallarchaeota archaeon AB_125 (marine sediment metagenome)
  Protein: OLS31820.1 - hypothetical protein HeimAB125_15150 - Candidatus Heimdallarchaeota archaeon AB_125 - 13 TMS

9.B.131.1.5  Uncharacterized protein of 618 aas and 13 TMSs
  Example: UP of Chloroflexi bacterium
  Protein: OGO65940.1 - hypothetical protein A2Z45_04975 - Chloroflexi bacterium RBG_19FT_COMBO_55_16 - 13 TMS

9.B.131.1.6  Uncharacterized protein of 621 aas and 13 TMSs.
  Example: UP of Chloroflexi bacterium
  Protein: OGO19802.1 - hypothetical protein A2Z14_08260 - Chloroflexi bacterium RBG_16_48_8 - 13 TMS

9.B.131.1.7  Uncharacteerized protein of 620 aas and 13 TMSs
  Example: UP of Anaerolineae bacterium SM23_ 63
  Protein: KPK92151.1 - hypothetical protein AMJ88_11710 - Anaerolineae bacterium SM23_ 63 - 13 TMS

9.B.131.1.8  Uncharacterized protein of 452 aas and 12 TMSs. This member of the TC#9.B.131 family may be distantly related to TC# 2.A.66.2.31 and TC# 9.B.14.1.11, suggested a superfamily relationship, but this possibility needs to be estabilshed.
  Example: UP of Lokiarchaeum sp. GC14_75
  Protein: KKK40814.1 - hypothetical protein Lokiarch_48100 - Lokiarchaeum sp. GC14_75 - 12 TMS

9.B.131.1.9  Cwh43 protein of 971 aas and 19 or 24 aas in a (1 + 2 + 3)3 or 4 TMS arrangement. The last 5 peaks of hydrophobicity are small, and may or may not be TMSs. This protein plays a role in genetically controlled mechanisms of cell division and quiescence as cells respond to changes in the nutritional environment and for cell survival (Nakazawa et al. 2019). Temperature-sensitive (ts) mutants of the cwh43 gene in fission yeast abolish both cell proliferation and nitrogen starvation-induced G0 quiescence. Cwh43 encodes an evolutionarily conserve protein that localizes to the endoplasmic reticulum (ER). Defects in it fail to divide in low glucose, lose mitotic competence under nitrogen starvation, and affect lipid metabolism. Mutations of the pmr1 gene, which encodes an evolutionarily conserved Ca2+/Mn2+-transporting P-type ATPase, are potent extragenic suppressors of ts mutants of the cwh43 gene. These pmr1 mutations suppressed the ts phenotype of cwh43 mutants, among five P-type Ca2+- and/or Mn2+-ATPases reported in this organism. Cwh43 and Pmr1 co-localize to the ER. In cwh43 mutant cells, addition of excessive manganese to culture media enhances the severe defect in cell morphology and causes abnormal accumulation of a cell wall component, 1, 3-beta-glucan. In contrast, these abnormal phenotypes are abolished by deletion of the pmr1+ gene, as well as by removal of Mn2+ from the culture medium. Nutrition-related phenotypes of cwh43 mutant cells were rescued in the absence of Pmr1. These observations indicate that the cellular processes regulated by Cwh43 are appropriately balanced with Pmr1-mediated Mn2+ transport into the ER (Nakazawa et al. 2019).
  Example: Cwh43 of Schizosaccharomyces pombe (Fission yeast)
  Protein: cwh43 (Q9HDZ2) - Protein cwh43 - Schizosaccharomyces pombe (strain 972 / ATCC 24843) (Fission yeast) - 19 TMS - Cell membrane / Multi-pass membrane protein